Organism: Ralstonia pickettii (strain 12J)

Sub-pathway: L-kynurenine from L-tryptophan
Step 1 of 2: Tryptophan 2,3-dioxygenase, gene kynA (Rpic_0708), UniProt B2U7J7, EC 1.13.11.11
  L-tryptophan + O2 = N-formyl-L-kynurenine [RHEA:24536]
  Cofactors: heme
  Function: Heme-dependent dioxygenase that catalyzes the oxidative cleavage of the L-tryptophan (L-Trp) pyrrole ring and converts L-tryptophan to N-formyl-L-kynurenine. Catalyzes the oxidative cleavage of the indole moiety.
  Evidence for the pathway: by sequence model
Step 2 of 2: Kynurenine formamidase, gene kynB (Rpic_0710), UniProt B2U7J9, EC 3.5.1.9
  N-formyl-L-kynurenine + H2O = L-kynurenine + formate + H(+) [RHEA:13009]
  Cofactors: Zn(2+)
  Function: Catalyzes the hydrolysis of N-formyl-L-kynurenine to L-kynurenine, the second step in the kynurenine pathway of tryptophan degradation.
  Evidence for the pathway: by sequence model

Pathway: L-tryptophan degradation via kynurenine pathway (amino-acid degradation) in Ralstonia pickettii (strain 12J).
